# beta-Chamigrene synthase (sesquiterpene synthase, AT5G44630, UniProt Q4KSH9)

Organism: Arabidopsis thaliana
Cofactors: Magnesium
EC: 4.2.3.47; 4.2.3.69; 4.2.3.78; 4.2.3.79

## Reactions catalysed
Farnesyl pyrophosphate => Pyrophosphate + (+)-β-Chamigrene

## Function
Sesquiterpene synthase is an enzyme in the cytosol that catalyzes many reactions including a reaction in the farnesene biosynthesis pathway whereby farnesyl diphosphate is converted into (E)-beta-farnesene. It requires a magnesium or manganese ion as a cofactor.